Triflumuron: biotransformation pathway (enviPath, EAWAG-SOIL)

The route of triflumuron degradation was investigated in three different soils. The fast dissipation is due to microbial action, which leads up to mineralisation in a significant range. The degradation proceeds via two metabolites, i.e. 2-chlorobenzoic acid (2-CBA), containing the chlorophenyl-ring of the parent and 4-trifluoromethoxyphenyl urea (TMPU), containing the trifluoromethoxyphenyl-moiety of triflumuron. No photochemical degradation is observed. Both metabolites are either mineralised to CO2 or bound to soil (mainly to the fulvic acid and humin fraction). An accumulation potential of triflumuron or its metabolites did not become apparent.